MNXR134520: reaction in the MetaNetX namespace

Reaction: hydroxymethylphosphonate (MNXM5787) = phosphonoacetaldehyde (MNXM803)
Not balanced or not checked.

The same reaction in each source database:
- ModelSEED rxn03520: Phosphonoacetaldehyde = Hydroxymethylphosphonate
